nocamycin O-methyltransferase
EC 2.1.1.351
Class: Transferases > Transferring one-carbon groups > Methyltransferases
Systematic name: S-adenosyl-L-methionine:nocamycin E O-methyltransferase
Also called: ncmP (gene name)

[Reaction]
S-adenosyl-L-methionine + nocamycin E = S-adenosyl-L-homocysteine + nocamycin I

[Reactions in KEGG]
S-Adenosyl-L-methionine + Nocamycin E <=> S-Adenosyl-L-homocysteine + Nocamycin I (R12263)

[Substrates]
S-adenosyl-L-methionine; nocamycin E

[Products]
S-adenosyl-L-homocysteine; nocamycin I

[Comment]
The enzyme, isolated from the bacterium Saccharothrix syringae, is involved in the biosynthesis of nocamycin I and nocamycin II.

[Orthologs]
nocamycin O-methyltransferase (ncmP, K23153)

[History]
EC 2.1.1.351 created 2018

[References]
Mo X et al. Elucidation of a carboxylate O-methyltransferase NcmP in nocamycin biosynthetic pathway. Bioorg Med Chem Lett 27:4431-4435 (2017) PMID:28818448
